Paraoxon
Propylea japonica, Comparative Toxicogenomics Database, MeSH D010261

Effects on cell and tissue processes:
- [Paraoxon results in increased negative regulation of hydrolase activity] which results in decreased acetylcholinesterase activity, in Tissues (PMID 28747242)
- Paraoxon results in increased negative regulation of hydrolase activity, in Tissues (PMID 28747242)
